Pathway figure: Schematic demonstrating p32 regulates melanoma via AKT/PKB signaling
Paper: p32 promotes melanoma progression and metastasis by targeting EMT markers, Akt/PKB pathway, and tumor microenvironment. Sunita Sinha, et al. Cell Death Dis. 2021 Nov;12(11):1012. PMC8553772, F7
Automatic matches of the figure's words to Homo sapiens gene names (unchecked): CCND1, CDH2, MMP9, CDH1

Caption: A Schematic representation showing that p32 regulates melanoma tumorigenesis and metastasis via modulating Akt/PKB signaling, EMT markers, oncogenes expression, and tumor microenvironment (* in mouse melanoma).
